MNXR168098: reaction in the MetaNetX namespace

Reaction: CMP (MNXM1103302) + a ganglioside GQ1balpha (d18:1(4E)) (MNXM147031) = CMP-N-acetyl-beta-neuraminate (MNXM1103953) + a ganglioside GT1b (d18:1(4E)) (MNXM732820)
Not balanced or not checked.
Compounds:
- CMP (MNXM1103302; chebi:60377), C9H12N3O8P, charge -2, SMILES NC1=NC(=O)N([C@@H]2O[C@H](COP(=O)([O-])[O-])[C@@H](O)[C@H]2O)C=C1
- a ganglioside GQ1balpha (d18:1(4E)) (MNXM147031; chebi:78572), C89H143N6O55*, charge -4, SMILES [*]C(=O)N[C@@H](CO[C@@H]1O[C@H](CO)[C@@H](O[C@@H]2O[C@H](CO)[C@H](O[C@@H]3O[C@H](CO[C@]4(C(=O)[O-])C[C@H](O)[C@@H](NC(C)=O)[C@H]([C@H](O)[C@H](O)CO)O4)[C@H](O)[C@H](O[C@@H]4O[C@H](CO)[C@H](O)[C@H](O[C@]5(C(=O)[O-])C[C@H](O)[C@@H](NC(C)=O)[C@H]([C@H](O)[C@H](O)CO)O5)[C@H]4O)[C@H]3NC(C)=O)[C@H](O[C@]3(C(=O)[O-])C[C@H](O)[C@@H](NC(C)=O)[C@H]([C@H](O)[C@@H](CO)O[C@]4(C(=O)[O-])C[C@H](O)[C@@H](NC(C)=O)[C@H]([C@H](O)[C@H](O)CO)O4)O3)[C@H]2O)[C@H](O)[C@H]1O)[C@H](O)/C=C/CCCCCCCCCCCCC
- CMP-N-acetyl-beta-neuraminate (MNXM1103953; chebi:57812), C20H29N4O16P, charge -2, SMILES CC(=O)N[C@H]1[C@H]([C@H](O)[C@H](O)CO)O[C@](OP(=O)([O-])OC[C@H]2O[C@@H](N3C=CC(N)=NC3=O)[C@H](O)[C@@H]2O)(C(=O)[O-])C[C@@H]1O
- a ganglioside GT1b (d18:1(4E)) (MNXM732820; chebi:78452), C78H127N5O47*, charge -3, SMILES [*]C(=O)N[C@@H](CO[C@@H]1O[C@H](CO)[C@@H](O[C@@H]2O[C@H](CO)[C@H](O[C@@H]3O[C@H](CO)[C@H](O)[C@H](O[C@@H]4O[C@H](CO)[C@H](O)[C@H](O[C@]5(C(=O)[O-])C[C@H](O)[C@@H](NC(C)=O)[C@H]([C@H](O)[C@H](O)CO)O5)[C@H]4O)[C@H]3NC(C)=O)[C@H](O[C@]3(C(=O)[O-])C[C@H](O)[C@@H](NC(C)=O)[C@H]([C@H](O)[C@@H](CO)O[C@]4(C(=O)[O-])C[C@H](O)[C@@H](NC(C)=O)[C@H]([C@H](O)[C@H](O)CO)O4)O3)[C@H]2O)[C@H](O)[C@H]1O)[C@H](O)/C=C/CCCCCCCCCCCCC

The same reaction in each source database:
- Rhea 41976: a ganglioside GT1b (d18:1(4E)) + CMP-N-acetyl-beta-neuraminate = a ganglioside GQ1balpha (d18:1(4E)) + CMP + H(+)
- ModelSEED rxn39550: CMP-N-acetylneuraminate + GT1b = CMP + GQ1balpha
